L-lysine degradation via saccharopine pathway in Staphylococcus aureus (strain COL)

Class: Amino-acid degradation

Sub-pathway: glutaryl-CoA from L-lysine
Step 6 of 6: Dihydrolipoyllysine-residue succinyltransferase component of 2-oxoglutarate dehydrogenase complex, gene odhB (SACOL1448), UniProt Q5HG07, EC 2.3.1.61
  N(6)-[(R)-dihydrolipoyl]-L-lysyl-[protein] + succinyl-CoA = N(6)-[(R)-S(8)-succinyldihydrolipoyl]-L-lysyl-[protein] + CoA [RHEA:15213]
  Cofactors: (R)-lipoate
